The Clostridium perfringens Beta-2 Toxin (Beta-2) Family (TC 1.C.69)
============================================================

Transporter Classification Database family. Class 1: Channels/Pores; subclass 1.C: Pore-Forming Toxins (Proteins and Peptides). 3 transport systems.

1.C.69.1.1  Beta-2 toxinGram-positive bacteriaBeta-2 toxin of Clostridium perfringens (BAB62455)
  Substrates: ion
  Protein: Q93MD0 - Beta2-toxin - Clostridium perfringens - 1 TMS - Membrane / Multi-pass membrane protein
  PMIDs: 11792842

1.C.69.1.2  Beta2-toxin of 265 aas, Cpb2
  Example: Cpb2 of Clostridium perfringens
  Substrates: ion
  Protein: G5DSD0 - Beta2-toxin - Clostridium perfringens - 1 TMS

1.C.69.1.3  Uncharacterized protein of 249 aas
  Example: UP of Bacillus cereus
  Protein: C2T9J4 - Uncharacterized protein - Bacillus cereus BDRD-Cer4 - 1 TMS